# gallate dioxygenase
EC 1.13.11.57
Class: Oxidoreductases > Acting on single donors with incorporation of molecular oxygen (oxygenases) > With incorporation of two atoms of oxygen
Systematic name: 3,4,5-trihydroxybenzoate:oxygen oxidoreductase
Also called: GalA; gallate:oxygen oxidoreductase

Reaction:
  3,4,5-trihydroxybenzoate + O2 = (1E)-4-oxobut-1-ene-1,2,4-tricarboxylate

Reactions in KEGG:
  Gallate + Oxygen <=> (1E,3E)-4-Hydroxybuta-1,3-diene-1,2,4-tricarboxylate (R03550)
  Gallate + Oxygen <=> (1E)-4-Oxobut-1-ene-1,2,4-tricarboxylate (R09565)

Substrates:
  3,4,5-trihydroxybenzoate; O2

Products:
  (1E)-4-oxobut-1-ene-1,2,4-tricarboxylate

Pathways:
  Aminobenzoate degradation (map00627)
  Microbial metabolism in diverse environments (map01120)

Comment:
  Contains non-heme Fe2+. The enzyme is a ring-cleavage dioxygenase that acts specifically on 3,4,5-trihydroxybenzoate to produce the keto-tautomer of 4-oxalomesaconate [1,2].

Orthologs:
  gallate dioxygenase (desB, galA, K04099)

History:
  EC 1.13.11.57 created 2011

References:
  Nogales J et al. Molecular characterization of the gallate dioxygenase from Pseudomonas putida KT2440. The prototype of a new subgroup of extradiol dioxygenases. J Biol Chem 280:35382-90 (2005) PMID:16030014
  Nogales J et al. Unravelling the gallic acid degradation pathway in bacteria: the gal cluster from Pseudomonas putida. Mol Microbiol 79:359-74 (2011) PMID:21219457
